Microenvironmental genomic alterations reveal signaling networks for head and neck squamous cell carcinoma.
Microenvironmental genomic alterations reveal signaling networks for head and neck squamous cell carcinoma. Gurkan Bebek, et al. J Clin Bioinforma. 2011;1:21-21. PMC3170587, F2

The signaling pathway networks. Networks are generated for stroma only and epithelium only with p < 0.01. The proteins (represented by nodes) are placed in their intra-cellular localization, with the plasma membrane represented at top and the nucleus at the bottom. The nodes are colored blue if they are within 250 kb of an identified cold spot and red if they are within 250 kb of an identified hot spot. Pink nodes represent the intermediary proteins identified through the computational framework. The interaction colors represent the Pearson's correlation coefficient (r) of the two neighboring proteins' mRNA levels. If the edge is colored red, the two proteins have a positive mRNA expression correlation, whereas green represents the opposite. The solid edges show known interactions, while the dashed edges are interactions predicted via homology/family information []. The predicted interactions are bolded if they are verified with independent studies through a literature search.

Automatic matches of the figure's words to Homo sapiens gene names (unchecked): CRK, SRC, LCK, CBLC, CREM
